(4R)-carvone biosynthesis

Organisms with evidence: Abies grandis, Arabidopsis thaliana, Ocimum basilicum, Mentha spicata, Picea abies, Perilla frutescens, Mentha x piperita
Source: MetaCyc

Steps:
1. geranyl diphosphate => (4S)-limonene + diphosphate (EC 4.2.3.16; 4.2.3.16-RXN)
   enzyme: limonene synthase [Abies grandis], encoded by g-cam (Q948Z0), g-βphe (Q9M7D1), f-γhum (O64405), f-δsel1 (O64404), g-teo (Q9M7D0), g-pin2 (Q9M7C9)
   enzyme: limonene synthase, gene not recorded (protein (4S)-limonene synthase)
   enzyme: (-)-(4S)-limonene synthase [Abies grandis], encoded by g-lim1 (O22340)
   enzyme: limonene synthase [Arabidopsis thaliana], encoded by TPS10 (At2g24210)
   enzyme: (4S)-limonene synthase [Ocimum basilicum], encoded by FES (Q5SBP2)
   enzyme: limonene synthase [Mentha spicata], encoded by LC (Q40322)
   enzyme: limonene synthase [Picea abies], encoded by TPS-Lim (Q675L1), TPS-Car (Q84SM8)
   enzyme: (-)-(4S)-limonene synthase [Picea abies], encoded by TPS-Pin (Q675L3)
   enzyme: (-)-(4S)-limonene synthase [Arabidopsis thaliana], encoded by TPS-Cin
2. (4S)-limonene + oxygen + a reduced [NADPH-hemoprotein reductase] => (-)-trans-carveol + H2O + an oxidized [NADPH-hemoprotein reductase] (EC 1.14.14.51; --LIMONENE-6-MONOOXYGENASE-RXN)
   enzyme: (-)-limonene 6-hydroxylase [Perilla frutescens], encoded by GI:289466125 (D4N1M3)
   enzyme: (-)-limonene-6-hydroxylase, gene not recorded
   enzyme: (-)-(4S)-Limonene-6-hydroxylase [Mentha spicata], encoded by CYP71D18 (Q9XHE8)
   enzyme: (-)-limonene-6-hydroxylase [Mentha x piperita], encoded by CYP71D18
3. (-)-trans-carveol + NADP+ => (-)-carvone + NADPH + H+ (EC 1.1.1.243; CARVEOL-DEHYDROGENASE-RXN)
   enzyme: (-)-carveol dehydrogenase, gene not recorded
   enzyme: (-)-carveol dehydrogenase [Mentha x piperita], encoded by ISPD

Genes (17): g-cam, g-βphe, g-lim1, TPS10, f-γhum, FES, f-δsel1, LC, g-teo, TPS-Lim, TPS-Pin, g-pin2, TPS-Car, TPS-Cin, GI:289466125, CYP71D18, ISPD

Identifier: PWY-5928
Pathway class: Monoterpenoid Biosynthesis
Linked pathways: geranyl diphosphate -> geranyl diphosphate biosynthesis
Expected taxonomic range: Lamiaceae
Expected taxonomic range: Lamiaceae
